A drug

Properties
- Source: Escherichia coli (JAN), Erwinia chrysanthemi (USAN)

Efficacy
- Antineoplastic, Enzyme (this drug)

Diseases
- Acute lymphoblastic leukemia

Interactions
- Drug interaction

Name of this drug: Asparaginase (USAN)
KEGG drug D02997
Also called: L-Asparaginase (JAN); Asparaginase Erwinia chrysanthemi (USAN); Asparaginase erwinia chrysanthemi (recombinant)-rywn; Elspar (TN); Erwinaze (TN); Rylaze (TN)

Classification
- Anatomical Therapeutic Chemical (ATC) classification > L ANTINEOPLASTIC AND IMMUNOMODULATING AGENTS > L01 ANTINEOPLASTIC AGENTS > L01X OTHER ANTINEOPLASTIC AGENTS > L01XX Other antineoplastic agents > L01XX02 Asparaginase
- USP drug classification > Antineoplastics > Antineoplastics, Other > Asparaginase Erwinia (Recombinant)
- USP drug classification > Antineoplastics > Antineoplastics, Other > Asparaginase Erwinia chrysanthemi
- Therapeutic category of drugs in Japan > 4  Agents affecting cellular function > 42  Antineoplastics > 429  Miscellaneous > 4291  Other Antitumors
- New drug approvals in the USA [br08319.html] > New molecular entities and new therapeutic biological products
- New drug approvals in Europe [br08329.html] > European public assessment reports (EPAR) authorised medicine
- New drug approvals in the USA, Europe and Japan [br08328.html] > Approval dates by FDA, EMA and PMDA

Comment
- PEG-L-asparaginase
- Therapeutic category: 4291
- ATC code: L01XX02
- Product: D02997<JP/US>

Cross-references
- CAS: 9015-68-3
- PubChem: 17397153
